Organism: Arabidopsis thaliana
Source: PlantRegMap

Targets (1):
- ATXR6 (AT5G24330), TRITHORAX-RELATED PROTEIN 6: FunTFBS, literature, motif, motif_CE, motif_DGF (seed coat)

Regulon: E2F3 regulon
Regulator gene: AT2G36010, E2F transcription factor 3
